Relations of Homo sapiens RGS5 in INOH, through Pathway Commons
These relations were computed from reaction records, so a cited paper may support only one of the underlying steps. Where INOH names a whole class, such as kinases, every member is listed, tested or not.

RGS5 is in a complex with GNAI1 [PMID 14762218]; GNAI2 [PMID 14762218]; GNAQ [PMID 14762218]; GNAS [PMID 14762218].